MNXR110654: R06929

Reaction: 4-formylsalicylic acid = 2-naphthaldehyde
Not balanced or not checked.
Compounds:
- 4-formylsalicylic acid (MNXM10186; chebi:20367), C8H6O4, charge 0, SMILES O=CC1=CC(O)=C(C(=O)O)C=C1
- 2-naphthaldehyde (MNXM4972; chebi:52368), C11H8O, charge 0, SMILES O=CC1=CC2=CC=CC=C2C=C1

The same reaction in each source database:
- KEGG R06929: 2-Naphthaldehyde <=> 4-Formylsalicylic acid
- ModelSEED rxn04738 (R06929): 2-Naphthaldehyde = 4-Formylsalicylic acid
